Context‐dependent roles of histone lactylation in endometrial cancer and CAP‐associated ferroptosis
Lactate metabolism and lactylation in female reproductive diseases: From metabolic rewiring to biomarkers and translational therapeutics. Jiajun Qiao, et al. Clin Transl Med. 2026 Jun;16(6). PMC13269852, F3

Context‐dependent roles of histone lactylation in endometrial cancer and CAP‐associated ferroptosis. (A) Under basal malignant conditions, endometrial cancer cells exhibit enhanced glucose uptake, hypoxia‐associated glycolysis and lactate accumulation. Increased histone lactylation, particularly H3K18la, is linked to activation of the USP39–PGK1–PI3K/AKT/HIF‐1α signalling axis, thereby promoting tumour proliferation, migration and progression. Histone lactylation may also activate NHE7 and COX6C‐associated mitochondrial or endoplasmic‐reticulum stress‐adaptation pathways. Tumour‐derived lactate exported through MCTs may further promote M2‐like polarisation of TAMs, which secrete IL‐6 and reinforce a feed‐forward tumour‐promoting microenvironment. (B) Under CAP‐induced oxidative stress, the USP49/HDAC3 axis is associated with global elevation and redistribution of H3K18la. In this stress context, H3K18la may become enriched at the TP53 promoter, promoting TP53 transcription, p53 induction and ferroptosis. Thus, H3K18la may support tumour‐promoting transcriptional programs under basal malignant conditions but contribute to tumour‐suppressive ferroptotic responses under intense oxidative stress. Notation: Solid arrows denote experimentally supported or established pathways. Red upward arrows indicate increased expression, abundance, activity or modification level. Red ‘Kla’ circles indicate lysine lactylation. Abbreviations: EC, endometrial cancer; GLUT1, glucose transporter 1; MCTs, monocarboxylate transporters; H3K18la, histone H3 lysine 18 lactylation; USP39, ubiquitin‐specific peptidase 39; PGK1, phosphoglycerate kinase 1; PI3K, phosphoinositide 3‐kinase; AKT, protein kinase B; HIF‐1α, hypoxia‐inducible factor 1 alpha; NHE7, sodium/hydrogen exchanger 7; COX6C, cytochrome c oxidase subunit 6C; ER, endoplasmic reticulum; TAMs, tumour‐associated macrophages; IL‐6, interleukin‐6; CAP, cold atmospheric plasma; ROS, reactive oxygen species; USP49, ubiquitin‐specific peptidase 49; HDAC3, histone deacetylase 3; TP53, tumour protein p53 gene; p53, tumour suppressor protein p53

Possible Homo sapiens genes, matched automatically to the figure's text: USP3, USP39, USP43, HDAC3
